N-acetylneuraminate degradation in Streptococcus pyogenes serotype M6 (strain ATCC BAA-946 / MGAS10394)

Class: Amino-sugar metabolism

Sub-pathway: D-fructose 6-phosphate from N-acetylneuraminate
Step 3 of 5: N-acetylmannosamine-6-phosphate 2-epimerase, gene nanE (M6_Spy0243), UniProt Q5XDY5, EC 5.1.3.9
  an N-acyl-D-mannosamine 6-phosphate => an N-acyl-D-glucosamine 6-phosphate [RHEA:23932]
  aldehydo-N-acetyl-D-mannosamine 6-phosphate => N-acetyl-D-glucosamine 6-phosphate [RHEA:25257]
  Function: Epimerase involved in the degradation of sialic acid. Converts N-acetylmannosamine-6-phosphate (ManNAc-6-P) to N-acetylglucosamine-6-phosphate (GlcNAc-6-P).
  Evidence for the pathway: by sequence model
Step 5 of 5: Glucosamine-6-phosphate deaminase, gene nagB (M6_Spy1114), UniProt Q5XBG4, EC 3.5.99.6
  alpha-D-glucosamine 6-phosphate + H2O = beta-D-fructose 6-phosphate + NH4(+) [RHEA:12172]
  Function: Catalyzes the reversible isomerization-deamination of glucosamine 6-phosphate (GlcN6P) to form fructose 6-phosphate (Fru6P) and ammonium ion.
  Evidence for the pathway: by sequence model
